Pathway figure: Polyphenols modulating upstream (TLR activation) and downstream (different kinase and transcription factors) pathway of surface and endogenous TLR to reduce or demolish pro-inflammatory cytokines and type I interferon generation
Paper: Regulation of Toll-Like Receptor (TLR) Signaling Pathway by Polyphenols in the Treatment of Age-Linked Neurodegenerative Diseases: Focus on TLR4 Signaling. Shofiul Azam, et al. Front Immunol. 2019;10:1000. PMC6522942, F3
Candidate Homo sapiens genes, from OCR of the figure and alias matching: MYD88, TIRAP, IRAK4, TRAF6
